Altered, Neurophysiology leads to Cognitive function, decreased
Key event relationship 384, AOP-Wiki
Upstream event: Altered, Neurophysiology
Downstream event: Cognitive function, decreased

Part of:
- XX Inhibition of Sodium Iodide Symporter and Subsequent Adverse Neurodevelopmental Outcomes in Mammals (AOP 65)

Description:
Cognitive function and impairments thereof are measured using behavioral techniques. It is well accepted that these alterations in behavior are the result of structural or functional changes in neurocircuitry. Functional impairments are often measured using field potentials of critical synaptic circuits in hippocampus and cortex. A number of studies have been performed in rodent models that reveal deficits in both excitatory and inhibitory synaptic transmission in the hippocampus as a result of developmental thyroid insufficiency.
A well established model of memory at the synaptic levels is known as long-term potentiation (LTP). Deficiencies in LTP are generally regarded as potential substrates of learning and memory impairments.

Weight of evidence:
A number of studies have consistently reported alterations in synaptic transmission resulting from developmental TH disruption and impairments in behavioral tasks assessing learning and memory. It is not clear if all behavioral impairments reported can be directly tied to synaptic dysfunction in the brain regions within which neurotransmission deficits have been recorded. It is not unreasonable to posit that the mechanisms of supporting synaptic transmission and synaptic strengthening are similar in different regions of the brain that support learning and memory and that demonstration at one site where it is most readily assessed implicates this mechanism may also be impaired at other sites as well.

Biological plausibility:
It is well accepted that alterations in synaptic transmission and plasticity contribute to deficits in cognitive function.
There are a few studies that have linked exposure to TPO inhibitors (e.g., PTU, MMI) and well as iodine deficient diets, to changes in serum TH levels and have measured both alterations in both synaptic function and cognitive behaviors (Opazo et al., 2009; Dong et al., 2005; Gilbert, 2011; Gilbert and Sui, 2006).

Empirical evidence:
Developmental hypothyroidism reduces the functional integrity in brain regions critical for learning and memory. Neurophysiological indices of synaptic transmission of excitatory and inhibitory circuitry are impaired in hypothyroid animals. Two regions of the hippocampus, area CA1 and the dentate gyrus, have received the most study due to their ease of assess and the robustness of the recorded responses in ex vivo and in vivo preparations. Both regions exhibit alterations in excitatory and inhibitory synaptic transmission following reductions in serum TH in the pre and early postnatal period (Dong et al., 2005; Gilbert, 2011; Gilbert and Sui, 2006; Sui and Gilbert, 2003; Taylor et al., 2008; Vara et al, 2002). These deficits persist into adulthood long after recovery to euthyroid status (Gilbert and Sui; 2006; Gilbert, 2011). The latter observation indicates that these alterations represent permanent changes in brain function induced from transient hormones insufficiencies induced during critical window of development.
Because the adult hippocampus is involved in learning and memory, it is a brain region of remarkable plasticity. Use-dependent synaptic plasticity is critical during brain development for synaptogenesis and fine tuning of synaptic connectivity. In the adult brain, similar plasticity mechanisms underlie use-dependency that underlies learning and memory as exhibited in long-term potentiation (LTP) model of synaptic memory. Hypothyroidism during development reduces the capacity for synaptic plasticity in juvenile and adult offspring (Taylor et al., 2008; Sui and Gilbert, 2003; Gilbert and Sui, 2006; Gilbert, 2011; Dong et al., 2005).
In animal models of developmental hypothyroidism, deficits in passive avoidance learning, spatial learning, and operant conditioning (Davenport and Dorcey 1972; Schalock et al. 1979; Tamasy et al. 1986; Akaike et al. 1991; Brosvic et al, 2002), have been reported, but these early observations are often limited to animals suffering fairly severe hormonal deprivation. At these levels of hormone deprivation, clear evidence of synaptic dysfunction and impaired plasticity has been reported (Dong et al., 2005; Vara et al., 2002; Gilbert and Pazckowski, 2003). More recent data have demonstrated persistent impairments in a variety of learning tasks with more modest reductions in serum TH induced by TPO inhibitors (Axelstad et al., 2009; Darbra et al., 2003; 2004; Gilbert and Sui, 2006; Gilbert, 2011). Subtle impairments accompanying moderate levels of hormone insufficiency require more sensitive behavioral assessments and have been observed coincident with synaptic transmission and plasticity deficits (Gilbert, 2011).
Temporal concordance of TH insufficiency and disrupted development, defined at many levels of biological organization. There are critical windows during development where permanent changes are affected. Hormone replacement studies have demonstrated that structural alterations in brain are reduced or eliminated if T4 (and/or T3) treatment is given during the critical windows (Goodman and Gilbert, 2008; Auso et al., 2004; Lavado-Autric et al., 2003; Berbel et al., 2010; Koibuchi and Chin, 2000). Induction of graded degrees of TH insufficiency in dams and pups by administering varying doses of TPO inhibitors have demonstrated, in the absence of overt signs of toxicity in dams or the pups, dose-dependent alterations in synaptic transmission, synaptic plasticity, and performance on a variety of learning and memory tasks (Gilbert and Sui, 2006; Gilbert, 2011; Dong et al., 2005; Gilbert et al., 2013; Sui and Gilbert, 2003; Taylor et al., 2008).

Uncertainties and inconsistencies:
The direct relationship of alterations in synaptic function and specific cognitive deficits is difficult to ascertain given the many forms that learning and memory can take and the complexity of synaptic interactions in even the simplest brain circuit. Linking of neurophysiological assessments to learning and memory processes have, by necessity, been made across simple monosynaptic connections and largely focused on the hippocampus. Alterations in synaptic function, however, have been found in the absence of behavioral impairments (e.g., Gilbert et al., 2013; 2007).
This may result from:
1) Measuring only one component in the complex brain circuitry that underlies 'cognition'
2) Behavioral tests typically used in large dose-response studies allow for processing of large numbers of animals and may not be sufficiently sensitive to detect subtle cognitive impairments
3) Behavioral tasks may be solved by a number of differnt strategies - animals develop alernative strategies as a consequence of developmental insult to compensate for impaired ability.

Quantitative understanding:
There is very limited information on the degree of change in synaptic activity required to alter cognitive behaviors. This is a result of the diversity of methods for measuring both physiology and cognitive function, that hamper cross-study analyses.
This highlights the need to develop empirical data based models of this key relationship.

Taxonomic applicability:
Synaptic transmission and plasticity are acheived via mechanisms common across taxonomies. LTP has been recorded in aplysia, lizards, turtles, birds, mice, guinea pigs, rabbits and rats.

References:
These references need to be checked. Section on acute effects T3 on LTP and PPF in adult also needs to be added to text above.
Akaike M, Kato N, Ohno H, Kobayashi T (1991) Hyperactivity and spatial maze learning impairment of adult rats with temporary neonatal hypothyroidism. Neurotoxicol Teratol 13:317-322.
Axelstad M, Hansen PR, Boberg J, Bonnichsen M, Nellemann C, Lund SP, Hougaard KS, U H. Developmental neurotoxicity of propylthiouracil (PTU) in rats: Relationship between transient hypothyroxinemia during development and long-lasting behavioural and functional changes. Toxicol Appl Pharmacol 2008;232(1):1-13.
Berbel P, et al. Distribution of parvalbumin immunoreactivity in the neocortex of hypothyroid adult rats. Neurosci Lett 1996, 204(1-2), 65-68.
Brosvic, G. M., J. N. Taylor, et al. (2002). "Influences of early thyroid hormone manipulations: delays in pup motor and exploratory behavior are evident in adult operant performance." Physiol Behav 75(5): 697-715.
Darbra, S., F. Balada, et al. (2004). "Perinatal hypothyroidism effects on step-through passive avoidance task in rats." Physiol Behav 82(2-3): 497-501.
Darbra, S., A. Garau, et al. (2003). "Perinatal hypothyroidism effects on neuromotor competence, novelty-directed exploratory and anxiety-related behaviour and learning in rats." Behav Brain Res 143(2): 209-15.
Davenport, J. W. and T. P. Dorcey (1972). Hypothyroidism: learning deficit induced in rats by early exposure to thiouracil. Horm Behav 3(2): 97-112.
Gilbert ME. Impact of low-level thyroid hormone disruption induced by propylthiouracil on brain development and function. Toxicol Sci. 2011;124(2):432-445.
Dong, J., Yin, H., Liu, W., Wang, P., Jiang, Y., and Chen, J. (2005). Congenital iodine deficiency and hypothyroidism impair LTP and decrease C-fos and C-jun expression in rat hippocampus. Neurotoxicology 26, 417–426.
Gilbert ME, Rovet J, Chen Z, Koibuchi N. Developmental thyroid hormone disruption: Prevalence, environmental contaminants and neurodevelopmental consequences. Neurotoxicology. 2012;33(4):842-852.
Gilbert ME. Impact of low-level thyroid hormone disruption induced by propylthiouracil on brain development and function. Toxicol Sci. 2011;124(2):432-445.
Gilbert ME, et al. Thyroid hormone insufficiency during brain development reduces parvalbumin immunoreactivity and inhibitory function in the hippocampus. Endocrinology 2007, 148(1), 92-102.
Gilbert, M. E., and Sui, L. (2008). Developmental exposure to perchlorate alters synaptic transmission in hippocampus of the adult rat. Environ. Health Perspect. 116, 752–760.
Koibuchi N, Chin WW. Thyroid hormone action and brain development. Trends Endocrinol Metab 2000, 11(4), 123-128.
Mirabella, G., D. Feig, et al. (2000). "The effect of abnormal intrauterine thyroid hormone economies on infant cognitive abilities." J Pediatr Endocrinol Metab 13(2): 191-4.
Opazo, M. C., Gianini, A., Pancetti, F., Azkcona, G., Alarco´n, L., Lizana, R.,Noches, V., Gonzalez, P. A., Marassi, M. P., Mora, S., et al. (2008). Maternal hypothyroxinemia impairs spatial learning and synaptic nature and function in the offspring. Endocrinology 149, 5097–5106.
Sui, L., W. L. Anderson, et al. (2005). "Impairment in short-term but enhanced long-term synaptic potentiation and ERK activation in adult hippocampal area CA1 following developmental thyroid hormone insufficiency." Toxicol Sci 85(1): 647-56.
Sui, L. and M. E. Gilbert (2003). "Pre- and postnatal propylthiouracil-induced hypothyroidism impairs synaptic transmission and plasticity in area CA1 of the neonatal rat hippocampus." Endocrinology 144(9): 4195-203.
Sui, L., F. Wang, et al. (2006). "Adult-onset hypothyroidism impairs paired-pulse facilitation and long-term potentiation of the rat dorsal hippocampo-medial prefrontal cortex pathway in vivo." Brain Res 1096(1): 53-60.
Sui, L., F. Wang, et al. (2006). "Dorsal hippocampal administration of triiodothyronine enhances long-term memory for trace cued and delay contextual fear conditioning in rats. J Neuroendocrinol 18(11): 811-9.
Insert non-formatted text hereSchalock, R. L., W. J. Brown, et al. (1979). "Long-term effects of propylthiouracil-induced neonatal hypothyroidism." Dev Psychobiol 12(3): 187-99.
Sui, L., F. Wang, et al. (2006). "Dorsal hippocampal administration of triiodothyronine enhances long-term memory for trace cued and delay contextual fear conditioning in rats." J Neuroendocrinol 18(11): 811-9.
Tamasy, V., E. Meisami, et al. (1986). Rehabilitation from neonatal hypothyroidism: spontaneous motor activity, exploratory behavior, avoidance learning and responses of pituitary-thyroid axis to stress in male rats. Psychoneuroendocrinology 11(1): 91-103.
Taylor MA, Swant J, Wagner JJ, Fisher JW, Ferguson DC. Lower thyroid compensatory reserve of rat pups after maternal hypothyroidism: correlation of thyroid, hepatic, and cerebrocortical biomarkers with hippocampal neurophysiology. Endocrinology. 2008 Jul;149(7):3521-30.
Vara H, et al. Thyroid hormone regulates neurotransmitter release in neonatal rat hippocampus. Neuroscience 2002, 110(1), 19-28.
Willoughby KA, McAndrews MP, Rovet J. Effects of maternal hypothyroidism on offspring hippocampus and memory. Thyroid, 2014;24:576-584.
Zoeller, R. T. and J. Rovet (2004). "Timing of thyroid hormone action in the developing brain: clinical observations and experimental findings." J Neuroendocrinol 16(10): 809-18.